One subsystem of yeast-GEM, a genome-scale metabolic model of Saccharomyces cerevisiae S288C, version 9.1.1: 2 reactions and 1 gene.

- H+ + NADPH + trans-2,trans-4-dodecadienoyl-CoA => NADP(+) + trans-dodec-3-enoyl-CoA in the peroxisome. 2,4-dienoyl-CoA reductase (trans-2,trans-4-dodecadienoyl-CoA) (EC 1.3.1.34), encoded by SPS19 [YNL202W]. PMID 12697341.
- H+ + NADPH + trans-2,trans-4-tetradecadienoyl-CoA => NADP(+) + trans-tetradec-3-enoyl-CoA in the peroxisome. 2,4-dienoyl-CoA reductase (trans-2,trans-4-tetradecadienoyl-CoA) (EC 1.3.1.34), encoded by SPS19 [YNL202W]. PMID 12697341.

Subsystem: Ascospore biosynthesis